Pathway: glycine biosynthesis
Organism: Paracoccus denitrificans (strain Pd 1222)

Class: Amino-acid biosynthesis

Sub-pathway: glycine from L-serine
Step 1 of 1: Serine hydroxymethyltransferase, gene glyA (Pden_0920), UniProt A1B0I7, EC 2.1.2.1
  (6R)-5,10-methylene-5,6,7,8-tetrahydrofolate + glycine + H2O = (6S)-5,6,7,8-tetrahydrofolate + L-serine [RHEA:15481]
  Cofactors: pyridoxal 5'-phosphate
  Location: Cytoplasm
  Function: Catalyzes the reversible interconversion of serine and glycine with tetrahydrofolate (THF) serving as the one-carbon carrier. This reaction serves as the major source of one-carbon groups required for the biosynthesis of purines, thymidylate, methionine, and other important biomolecules. Also exhibits THF-independent aldolase activity toward beta-hydroxyamino acids, producing glycine and aldehydes, via a retro-aldol mechanism.
  Evidence for the pathway: by sequence model
